Protein: LRP1
Species: Saccharomyces cerevisiae S288C
Database: Gene Ontology annotations (SGD)
Regulator gene: S000001123, Lrp1p

Targets (1):
- RRP6 (S000005527), exosome nuclease subunit RRP6: target of enzyme regulator activity, direct assay, PMID 24937447
